USHBP1 (Usher syndrome 1C binding protein 1)
Signalling relations curated in SPIKE. Organism: Homo sapiens.

Interacts with: SMARCD1 (IP) [PMID 16189514, 16713569]; COPS4 (IP) [PMID 16189514, 16713569]; DYDC1 (Y2H) [PMID 16189514, 17145710]; SERTAD3 (IP) [PMID 16189514, 16713569]; MED28 (IP) [PMID 16189514, 16713569]; GFI1B (IP) [PMID 16713569]; EXOC7 (IP) [PMID 16189514, 16713569]; IL16 (IP) [PMID 16713569]; RNASEH2C (Y2H) [PMID 16189514]; CCDC33 (Y2H) [PMID 17145710]; HGS (IP) [PMID 16189514, 16713569]; RIBC2 (IP) [PMID 16189514, 16713569]; FAM107A (Y2H) [PMID 16189514, 17145710]; NOC4L (Y2H) [PMID 17145710]; BET1 (IP) [PMID 16713569]; NDC80 (IP) [PMID 16189514, 16713569]; FANCG (IP) [PMID 16189514, 16713569]; GCC1 (IP) [PMID 16713569]; ABLIM1 (IP) [PMID 16189514, 16713569]; KRT19 (IP) [PMID 16713569]; FATE1 (IP) [PMID 16189514, 16713569]; CCNK (IP) [PMID 16189514, 16713569]; DEPP1 (IP) [PMID 16189514, 16713569]; EXOC8 (IP) [PMID 16713569]; KRT15 (IP) [PMID 16713569]
Interacts with: USH1C (Y2H) [PMID 11311560]; GPSM1 (IP) [PMID 16713569]; CEP63 (Y2H) [PMID 17145710]; CCDC120 (Y2H) [PMID 16189514, 17145710]; USHBP1 (Y2H) [PMID 16189514]; USHBP1 (Y2H) [PMID 16189514]; KLHL42 (IP) [PMID 16189514, 16713569]; PRC1 (IP) [PMID 16713569]